MNXR160349: Delta 5 desaturase (16:0/20:4(5z,8Z,11Z,14Z))(PC sn-2)

Reaction: Phosphatidylcholine(16:0/20:3(8Z,11Z,14Z)) (MNXM1093727) + 2 Ferrocytochrome b5 (MNXM726614) + O2 (MNXM735438) = Phosphatidylcholine(16:0/20:4(5Z,8Z,11Z,14Z)) (MNXM1093728) + 2 Ferricytochrome b5 (MNXM726596) + 2 H2O (WATER)
Not balanced or not checked.
Compounds:
- Phosphatidylcholine(16:0/20:3(8Z,11Z,14Z)) (MNXM1093727; biggM:pc160203n6)
- Ferrocytochrome b5 (MNXM726614; biggM:focytb5)
- O2 (MNXM735438; chebi:15379), O2, charge 0, SMILES O=O
- Phosphatidylcholine(16:0/20:4(5Z,8Z,11Z,14Z)) (MNXM1093728; biggM:pc160204n6)
- Ferricytochrome b5 (MNXM726596; biggM:ficytb5)
- H2O (WATER; mnx:WATER), H2O, charge 0, SMILES [H]O[H]

The same reaction in each source database:
- BiGG PCD5DS_PALM_ARA_sn2_c (Delta 5 desaturase (16:0/20:4(5z,8Z,11Z,14Z))(PC sn-2)): 2 H2O H2O + 2 Ferricytochrome b5 + Phosphatidylcholine(16:0/20:4(5Z,8Z,11Z,14Z)) = 2 H+ + O2 O2 + 2 Ferrocytochrome b5 + Phosphatidylcholine(16:0/20:3(8Z,11Z,14Z))
